Relations of Homo sapiens FAM135B in Comparative Toxicogenomics Database, through Pathway Commons

FAM135B is affected by S-(1,2-dichlorovinyl)-L-cysteine [PMID 35811015]; aflatoxin B1 [PMID 27153756]; benzo[a]pyrene [PMID 27901495]; cadmium atom [PMID 35301059]; disodium selenite [PMID 18175754]; lipopolysaccharide [PMID 35811015]; niclosamide [PMID 36318118]; valproic acid [PMID 23527032, 29427782].